B cells
Organism: Homo sapiens
Source: Exocarta, tissue

Members (527):
- A2M, AARS1, ABCC1, ACAT2, ACLY, ACSL4, ACTB, ACTN4, ACTR2, ACTR3, ADAM10, ADGRE5, AGRN, AHCY, AHCYL1, AHSG, AK2, AKR1A1, AKR1B1, ALB, ALCAM, ALDOA, ALDOC, ANO6, ANP32B, ANXA11, ANXA2, ANXA4, ANXA5, ANXA6, ANXA7, APEH, APOE, APRT, ARF1, ARF4, ARF6, ARHGDIA, ARHGDIB, ARPC1B, ARPC2, ARPC3, ARPC5, ARPC5L, ATIC, ATP1A1, ATP1B1, ATP1B3, ATP2B1, ATP5F1B
- ATP6V1A, BAX, BLVRA, BRK1, BSG, BST2, CA4, CACYBP, CAD, CALM2, CAND1, CAP1, CAPG, CAPZA1, CAPZA2, CAPZB, CASP9, CCT2, CCT3, CCT4, CCT5, CCT6A, CCT7, CCT8, CD101, CD19, CD22, CD300A, CD37, CD40, CD44, CD46, CD48, CD53, CD55, CD58, CD59, CD63, CD70, CD74, CD79B, CD80, CD81, CD82, CD86, CD9, CDC37, CDC42, CEMIP2, CFL1
- CHMP1B, CHMP2A, CHMP4B, CHMP5, CHMP6, CIB1, CLIC1, CLIC4, CLTC, CNDP2, CORO1A, COTL1, CPNE1, CPNE3, CPNE8, CR2, CRYZ, CS, CSE1L, CSNK2B, CXCR4, CYFIP1, CYFIP2, CYRIB, DARS1, DBI, DDX3X, DHCR7, DIP2B, DLG1, DNAJA1, DOCK10, DOCK2, DPP3, DPP4, DPYSL2, DSP, DUT, DYNC1H1, ECH1, EEF1A1, EEF1D, EEF1E1, EEF1G, EEF2, EHD1, EHD4, EIF2S1, EIF2S3, EIF3B
- EIF3E, EIF3I, EIF4A1, EIF4E, ENO1, ENO2, ENTPD1, EPB41L2, EPHB1, EVI2B, EZR, F11R, FAM234A, FAS, FASN, FCER2, FDPS, FERMT3, FGR, FH, FKBP4, FLNA, FLOT1, FLOT2, FMNL1, FSCN1, GAPDH, GART, GCA, GCNT2, GDI2, GFPT1, GGT1, GNA13, GNAI2, GNAI3, GNAS, GNB1, GNB2, GNG2, GNG5, GNG7, GOLGA7, GOT1, GOT2, GPI, GRB2, GRHPR, GSN, GSTO1
- H2AC12, H2BC13, H3C15, H4C4, HBA2, HINT1, HLA-A, HLA-B, HLA-C, HLA-DMB, HLA-DPB1, HLA-DQA1, HLA-DQB1, HLA-DRA, HLA-DRB1, HLA-DRB5, HLA-E, HNRNPA1, HNRNPA2B1, HNRNPC, HNRNPK, HPRT1, HSP90AA1, HSP90AB1, HSP90B1, HSPA1A, HSPA4, HSPA5, HSPA8, HSPA9, HSPD1, HSPE1, HSPH1, IARS1, ICAM1, ICAM3, IGHA1, IGSF8, IMPDH2, INSR, IQGAP1, IST1, ITGA4, ITGAL, ITGAV, ITGB2, ITGB3, ITGB7, ITIH2, KPNB1
- KPRP, LAMP1, LAMP2, LAP3, LAT2, LCK, LCP1, LDHA, LDHB, LIN7A, LSP1, LSR, LY75, MARCKS, MARCKSL1, MARS1, MBLAC2, MDH1, MDH2, MELTF, MFGE8, MIF, MOB1A, MPHOSPH6, MS4A1, MSN, MTHFD1, MVP, MYH9, MYL12B, MYO1C, MYO1E, MYO1G, NACA, NAMPT, NAP1L4, NCKAP1L, NCL, NCSTN, NEDD8, NHERF1, NME2, NRAS, NT5E, NUTF2, OLA1, PA2G4, PAICS, PALS2, PARK7
- PCBP1, PCNA, PDCD10, PDCD5, PDCD6, PDCD6IP, PDIA6, PEBP1, PECAM1, PEF1, PFAS, PFKL, PFKP, PFN1, PGD, PGK1, PHB1, PHGDH, PI4KA, PILRA, PKM, PLAT, PLCG2, PLXNA1, PLXNB2, PPA1, PPIA, PPIB, PPP1CA, PPP2CA, PRDX1, PRDX2, PRDX6, PRKCB, PSAT1, PSMA1, PSMA2, PSMA3, PSMA4, PSMA5, PSMA6, PSMA7, PSMB1, PSMB3, PSMB4, PSMB6, PSMB8, PSMB9, PSMD2, PSMD7
- PSME1, PSME2, PTBP1, PTPN6, PTPRA, PTPRC, RAB10, RAB11B, RAB14, RAB1A, RAB1B, RAB21, RAB2A, RAB35, RAB5A, RAB5B, RAB5C, RAB6A, RAB7A, RAB8A, RAB8B, RAB9A, RAC1, RAC2, RALA, RALB, RAN, RAP1A, RAP1B, RAP2B, RAP2C, RASAL3, RDX, RFTN1, RHEB, RHOA, RHOG, RIDA, RNH1, RP2, RPL10A, RPL11, RPL12, RPL14, RPL22, RPL23, RPL24, RPL26L1, RPL27, RPL28
- RPL3, RPL30, RPL31, RPL34, RPL35A, RPL37A, RPL4, RPL5, RPLP0, RPLP2, RPS13, RPS14, RPS15A, RPS16, RPS19, RPS2, RPS20, RPS25, RPS26, RPS27A, RPS28, RPS29, RPS3, RPS3A, RPS4X, RPS5, RPS8, RPS9, RPSA, RRAS2, RSU1, RUVBL1, RUVBL2, SARS1, SCAMP2, SCAMP3, SCARB1, SCRIB, SDCBP, SERBP1, SERPINB9, SH3BGRL, SHMT2, SIT1, SLAMF1, SLAMF6, SLC12A2, SLC16A1, SLC1A4, SLC1A5
- SLC29A1, SLC2A1, SLC2A3, SLC38A1, SLC43A3, SLC44A1, SLC44A2, SLC7A5, SNAP23, SND1, SNRPD2, SPINK1, SPN, SPTAN1, SPTBN1, SRC, SRI, SSBP1, SSR4, ST13, STK10, STMN1, STX4, STX7, STXBP3, SUB1, SVIP, SYNGR2, TAGLN2, TALDO1, TARS1, TCP1, TFRC, TKT, TLN1, TMC6, TMC8, TMED9, TMEM109, TNFAIP3, TNFRSF8, TNIK, TPI1, TPM3, TPM4, TSG101, TTLL3, TUBA1A, TUBA1B, TUBA4A
- TUBB, TUBB4B, TUFM, TXN, TYK2, UBA1, UBE2N, UGP2, VAMP5, VAMP8, VASP, VCL, VCP, VDAC1, VIM, VPS28, WARS1, WAS, WASF2, WDR1, YBX1, YWHAB, YWHAE, YWHAG, YWHAH, YWHAQ, YWHAZ